Automatic matches of the figure's words to Homo sapiens gene names (unchecked): LRP6, LRP5, GSK3B, CTNNB1, LDHA, APC
Automatic matches of the figure's words to Mus musculus gene names (unchecked): Lrp6, Lrp5, Hk, Hif1a, Ctnnb1, Ldha, Apc

Caption: Interactions between the WNT pathway and aerobic glycolysis in exudative AMD. In exudative AMD, the WNT pathway is activated. In the presence of WNT ligands, cytosolic β-catenin is accumulated in cytosol and GSK-3β is inhibited. APC and Axin combine with GSK-3β and DSH to form a complex with LRP 5/6 and FZD. β-catenin translocates to the nucleus and binds to TCF/LEF co-transcription factor. WNT target genes such as cMyc are activated. β-catenin accumulation increases the level of the PI3K/Akt pathway and results in activation of HIF-1α. Activated HIF-1α stimulates Glut, HK, PKM2, LDH-A, and PDK1. Activation of HIF-1α involves PKM2 translocation to the nucleus. PKM2 activates the PEP cascade and the formation of pyruvate. PKM2 binds to β-catenin and induces cMyc-mediated expression of glycolytic enzymes (Glut, LDH-A, PDK1). Activation of Glut and HK involves glucose hyper-metabolism with an increase in glucose transport and phosphorylation rates. PDK1 inhibits PDH and downregulates the pyruvate entrance into mitochondria. Lactate production is activated by LDH-A. This is the aerobic glycolysis. Abbreviations: tumor suppressor adenomatous polyposis coli (APC), dickkopf-related protein 1 (DKK-1), glucose 6 phosphate (G6P), disheveled (DSH), hexokinase (HK), glycogen synthase kinase-3β (GSK-3β), lactate dehydrogenase A (LDH-A), glucose transporter (Glut), phosphoenolpyruvate (PEP), pyruvate dehydrogenase kinase (PDK), t-cell factor/lymphoid enhancer-binding factor (TCF/LEF), frizzled (FZD), low-density lipoprotein receptor-related protein 5/6 (LRP 5/6), and tricarboxylic acid cycle (TCA).
Paper: Circadian Rhythms in Exudative Age-Related Macular Degeneration: The Key Role of the Canonical WNT/β-Catenin Pathway. Alexandre Vallée, et al. Int J Mol Sci. 2020 Feb;21(3):820. PMC7037737, F5
Pathway figure: Interactions between the WNT pathway and aerobic glycolysis in exudative AMD
